Pathway figure: M6A methylation modification with its core reader YTHDF2
Paper: YTHDF2 in inflammation: Mechanisms and therapeutic strategies. Junxiu Liu, et al. Genes Dis. 2026 May;13(3). PMC12886528, F1
Candidate Homo sapiens genes, from OCR of the figure and alias matching: VIRMA, YTHDC2, ZC3H13, METTL3, METTL14, RBM15, YTHDF1, IGF2, IGF2BP1, FTO, ALKBH5, HNRNPA2B1, HNRNPC, YTHDF2, DCP2, RNASEL, PABPC1

Caption: Mechanisms of m6A methylation modification with its core reader YTHDF2. m6A methylation orchestrates RNA processing, transport, stability, and translation through writers, erasers, and readers. As a core m6A reader, YTHDF2 primarily drives RNA degradation via three interconnected pathways: deadenylation, decapping, and exdoribonuleolytic cleavage upon recognizing m6A sites in the 3′UTR. It also binds to m6A in the CDS region, recruiting DCP2 to translocate mRNA to processing bodies (P-bodies) for accelerated decay through decapping. Conversely, YTHDF2 enhances protein translation when bound to m6A in the 5′UTR and stabilizes RNA by recognizing m6A/m5C sites in the 3′UTR
